An enzyme

## Reaction
* 2-butyne-1,4-diol + NAD+ = 4-hydroxy-2-butynal + NADH + H+

## Reactions in KEGG
* 2-Butyne-1,4-diol + NAD+ <=> 4-Hydroxy-2-butynal + NADH + H+ (R03963)

## Substrates
* 2-butyne-1,4-diol; NAD+

## Products
* 4-hydroxy-2-butynal; NADH; H+

Name of this enzyme: 2-alkyn-1-ol dehydrogenase
EC 1.1.1.165
Class: Oxidoreductases > Acting on the CH-OH group of donors > With NAD+ or NADP+ as acceptor
Systematic name: 2-butyne-1,4-diol:NAD+ 1-oxidoreductase

## Comment
* Acts on a variety of 2-alkyn-1-ols, and also on 1,4-butanediol. NADP+ also acts as acceptor, but more slowly.

## History
* EC 1.1.1.165 created 1976

## References
* Miyoshi et al. Purification and characterization of 2-alkyne-1-ol dehydrogenase induced by 2-butene-1,4-diol in Fusarium merismoides B11. Biochim Biophys Acta 358:231-239 (1974)
